PCDHA10: pathway-derived functional interactions
Reactome functional interaction network. Organism: Homo sapiens.

PCDHA10 is acted on by [catalysis, same complex, shared input] CTNNB1.
PCDHA10 is functionally linked, without direction, to [same complex, shared input] ACTA1, ACTA2, ACTB, ACTBL2, ACTC1, ACTG1, ACTG2, CTNNA2.
PCDHA10 is functionally linked, without direction, to [same complex] CTNNA1, CTNNA3, CTNNAL1.
PCDHA10 is functionally linked, without direction, to [shared input] CDH1, CDH10, CDH11, CDH12, CDH13, CDH15, CDH16, CDH17, CDH18, CDH19, CDH20, CDH22, CDH23, CDH24, CDH3, CDH4, CDH5, CDH6, CDH7, CDH8, CDH9, CDHR1, CDHR2, CELSR1, CELSR2, CELSR3, DCHS1, FAT1, FAT2, PCDH1, PCDH10, PCDH11X, PCDH11Y, PCDH12, PCDH15, PCDH20, PCDH7, PCDH8, PCDH9, PCDHA1, PCDHA11, PCDHA12, PCDHA13, PCDHA2, PCDHA3, PCDHA4, PCDHA5, PCDHA6, PCDHA7, PCDHA8, PCDHA9, PCDHAC1, PCDHAC2, PCDHB1, PCDHB10, PCDHB11, PCDHB12, PCDHB13, PCDHB14, PCDHB15, PCDHB16, PCDHB2, PCDHB3, PCDHB4, PCDHB5, PCDHB6, PCDHB7, PCDHB8, PCDHGA1, PCDHGA10, PCDHGA11, PCDHGA12, PCDHGA2, PCDHGA3, PCDHGA5, PCDHGA6, PCDHGA7, PCDHGA8, PCDHGB1, PCDHGB2, PCDHGB4, PCDHGB6, PCDHGB7, PCDHGC3, PCDHGC4, PCDHGC5.